Mechanistic model for particle-related proinflammatory response that is consistent with our in vivo and in vitro data for CDNPs
Deducing in Vivo Toxicity of Combustion-Derived Nanoparticles from a Cell-Free Oxidative Potency Assay and Metabolic Activation of Organic Compounds. Tobias Stoeger, et al. Environ Health Perspect. 2009 Jan;117(1):54-60. PMC2627865, F5

Mechanistic model for particle-related proinflammatory response that is consistent with our in vivo and in vitro data for CDNPs. The inflammatory signaling cascade is activated by oxidative stress due to the combined effects of the particles’ innate surface reactivity (measured as OxPot; pathway 1) and the presence of bioavailable organic compounds (Cyp1a1 induction; pathway 2), which are eliminated via a three-phase detoxification process. Abbreviations: H, high; L, low; PM, particulate matter.

Automatic matches of the figure's words to Homo sapiens gene names (unchecked): GABPA, NFE2L2, SLCO6A1, GSTK1, GSTA1, GSTA2, GSTA3, GSTA4, GSTA5, GSTM1, GSTM2, GSTM3, GSTM4, GSTM5, GSTO1, GSTO2, GSTP1, GSTT1, GSTT2, GSTZ1, GSTT2B, NFKB1, FOS, FOSB, JUN, JUNB, JUND
